ModelSEED biochemistry: reactions without an EC number (Primary Database) (part 86 of 108)

21104 reactions.

hypobromite + (5R)-5-hydroxy-L-lysyl-[collagen] + L-methionyl-[collagen] <=> H2O + H+ + HBr + [collagen]-(5R)-5-hydroxy-L-lysyl-N-S-L-methionyl-[collagen]
  66012, rxn55998; Rhea 66012, 66013, 66014, 66015; not balanced as written (CPDFORMERROR)
H2O2 + H+ + HBr <=> H2O + hypobromite
  66016, rxn55999; Rhea 66016, 66017, 66018, 66019
H2O2 + L-lysyl-[collagen] + L-methionyl-[collagen] <=> 2 H2O + H+ + [collagen]-L-lysyl-N-S-L-methionyl-[collagen]
  66020, rxn56000; Rhea 66020, 66021, 66022, 66023; not balanced as written (CPDFORMERROR)
hypobromite + L-lysyl-[collagen] + L-methionyl-[collagen] <=> H2O + H+ + HBr + [collagen]-L-lysyl-N-S-L-methionyl-[collagen]
  66024, rxn56001; Rhea 66024, 66025, 66026, 66027; not balanced as written (CPDFORMERROR)
2 S-Adenosyl-L-methionine + Donor-H2 + L-arginyl-[methyl-coenzyme M reductase] <=> S-Adenosyl-homocysteine + L-Methionine + 2 H+ + 5'-Deoxyadenosine + Sulfur-Acceptors + (5S)-C-methyl-L-arginyl-[methyl-coenzyme M reductase]
  66028, rxn56002; Rhea 66028, 66029, 66030, 66031; not balanced as written (CPDFORMERROR)
GDP-glucose + D-Mannose1-phosphate <=> GDP-mannose + Glucose-1-phosphate
  66032, rxn56003; MetaCyc RXN-22065; Rhea 66032, 66033, 66034, 66035
O2 + 2 H+ + Linoleoyl-CoA + 2 Fe(II)-[cytochrome b5] <=> 2 H2O + alpha-Linolenoyl-CoA + 2 Fe(III)-[cytochrome b5]
  66040, rxn56005; Rhea 66040, 66041, 66042, 66043; not balanced as written (CPDFORMERROR)
2-Oxobutyrate + L-Kynurenine => H2O + Kynurenate + (S)-2-Aminobutanoate
  66044, rxn56006; Rhea 66044, 66045, 66046, 66047
2-Oxobutyrate + L-Kynurenine <=> 4-(2-Aminophenyl)-2,4-dioxobutanoate + (S)-2-Aminobutanoate
  66048, rxn56007; Rhea 66048, 66049, 66050, 66051
L-Kynurenine + Indolepyruvate => H2O + L-Tryptophan + Kynurenate
  66052, rxn56008; Rhea 66052, 66053, 66054, 66055
L-Kynurenine + Indolepyruvate <=> L-Tryptophan + 4-(2-Aminophenyl)-2,4-dioxobutanoate
  66056, rxn56009; Rhea 66056, 66057, 66058, 66059
L-Kynurenine + 2-Oxohexanoate => H2O + Kynurenate + L-Norleucine
  66060, rxn56010; Rhea 66060, 66061, 66062, 66063
L-Kynurenine + 2-Oxohexanoate <=> 4-(2-Aminophenyl)-2,4-dioxobutanoate + L-Norleucine
  66064, rxn56011; dG'0 0.0 +/- 0.0 kcal/mol (eQuilibrator); Rhea 66064, 66065, 66066, 66067
4MOP + L-Kynurenine => H2O + L-Leucine + Kynurenate
  66068, rxn56012; Rhea 66068, 66069, 66070, 66071
4MOP + L-Kynurenine <=> L-Leucine + 4-(2-Aminophenyl)-2,4-dioxobutanoate
  66072, rxn56013; dG'0 -1.7 +/- 0.6 kcal/mol (eQuilibrator); Rhea 66072, 66073, 66074, 66075
L-Kynurenine + 2-Oxovalerate => H2O + Kynurenate + L-Norvaline
  66076, rxn56014; Rhea 66076, 66077, 66078, 66079
L-Kynurenine + 2-Oxovalerate <=> 4-(2-Aminophenyl)-2,4-dioxobutanoate + L-Norvaline
  66080, rxn56015; Rhea 66080, 66081, 66082, 66083
Oxaloacetate + L-Kynurenine => H2O + L-Aspartate + Kynurenate
  66084, rxn56016; Rhea 66084, 66085, 66086, 66087
Oxaloacetate + L-Kynurenine <=> L-Aspartate + 4-(2-Aminophenyl)-2,4-dioxobutanoate
  66088, rxn56017; dG'0 0.9 +/- 0.5 kcal/mol (eQuilibrator); Rhea 66088, 66089, 66090, 66091
Phenylpyruvate + L-Kynurenine => H2O + L-Phenylalanine + Kynurenate
  66092, rxn56018; Rhea 66092, 66093, 66094, 66095
Phenylpyruvate + L-Kynurenine <=> L-Phenylalanine + 4-(2-Aminophenyl)-2,4-dioxobutanoate
  66096, rxn56019; dG'0 -1.6 +/- 0.7 kcal/mol (eQuilibrator); Rhea 66096, 66097, 66098, 66099
L-Kynurenine + p-hydroxyphenylpyruvate => H2O + L-Tyrosine + Kynurenate
  66100, rxn56020; Rhea 66100, 66101, 66102, 66103
L-Kynurenine + p-hydroxyphenylpyruvate <=> L-Tyrosine + 4-(2-Aminophenyl)-2,4-dioxobutanoate
  66104, rxn56021; dG'0 -1.7 +/- 0.7 kcal/mol (eQuilibrator); Rhea 66104, 66105, 66106, 66107
L-Cysteine + 2-Oxobutyrate <=> Mercaptopyruvate + (S)-2-Aminobutanoate
  66108, rxn56022; Rhea 66108, 66109, 66110, 66111
L-Tyrosine + 2-Oxobutyrate <=> p-hydroxyphenylpyruvate + (S)-2-Aminobutanoate
  66112, rxn56023; Rhea 66112, 66113, 66114, 66115
L-Glutamine + 2-Oxobutyrate <=> 2-Oxoglutaramate + (S)-2-Aminobutanoate
  66116, rxn56024; Rhea 66116, 66117, 66118, 66119
L-Methionine + 2-Oxobutyrate <=> 4-methylthio 2-oxobutyrate + (S)-2-Aminobutanoate
  66120, rxn56025; Rhea 66120, 66121, 66122, 66123
2-Oxobutyrate + L-Histidine <=> (S)-2-Aminobutanoate + Imidazole pyruvate
  66124, rxn56026; Rhea 66124, 66125, 66126, 66127
L-Phenylalanine + 2-Oxobutyrate <=> Phenylpyruvate + (S)-2-Aminobutanoate
  66128, rxn56027; Rhea 66128, 66129, 66130, 66131
Acetyl-CoA + Tyramine <=> CoA + H+ + N-acetyltyramine
  66136, rxn56029; dG'0 -5.2 +/- 0.5 kcal/mol (eQuilibrator); Rhea 66136, 66137, 66138, 66139
Acetyl-CoA + Octopamine <=> CoA + H+ + N-acetyloctopamine
  66140, rxn56030; dG'0 -3.9 +/- 0.6 kcal/mol (eQuilibrator); Rhea 66140, 66141, 66142, 66143
Acetyl-CoA + 5-MeOT <=> CoA + H+ + Melatonin
  66144, rxn56031; dG'0 -5.2 +/- 0.5 kcal/mol (eQuilibrator); Rhea 66144, 66145, 66146, 66147
Acetyl-CoA + Phenethylamine <=> CoA + H+ + N-Acetylphenylethylamine
  66148, rxn56032; dG'0 -5.2 +/- 0.5 kcal/mol (eQuilibrator); Rhea 66148, 66149, 66150, 66151
Acetyl-CoA + noradrenaline <=> CoA + H+ + N-acetylnoradrenaline
  66152, rxn56033; dG'0 -3.9 +/- 0.6 kcal/mol (eQuilibrator); Rhea 66152, 66153, 66154, 66155
Butyryl-CoA + Tyramine <=> CoA + H+ + N-butanoyltyramine
  66156, rxn56034; dG'0 -5.4 +/- 0.6 kcal/mol (eQuilibrator); Rhea 66156, 66157, 66158, 66159
Tyramine + Hexanoyl-CoA <=> CoA + H+ + N-hexanoyltyramine
  66160, rxn56035; dG'0 -6.7 +/- 0.5 kcal/mol (eQuilibrator); Rhea 66160, 66161, 66162, 66163
Butyryl-CoA + Serotonin <=> CoA + H+ + N-butanoylserotonin
  66164, rxn56036; dG'0 -6.7 +/- 0.5 kcal/mol (eQuilibrator); Rhea 66164, 66165, 66166, 66167
Acetyl-CoA + Tryptamine <=> CoA + H+ + N-acetyltryptamine
  66196, rxn56044; dG'0 -5.2 +/- 0.5 kcal/mol (eQuilibrator); Rhea 66196, 66197, 66198, 66199
O2 + Pentanoyl-CoA => H2O2 + Pent-2-enoyl-CoA
  66200, rxn56045; Rhea 66200, 66201, 66202, 66203
O2 + heptanoyl-CoA => H2O2 + (2E)-heptenoyl-CoA
  66204, rxn56046; Rhea 66204, 66205, 66206, 66207
O2 + (8R)-8-hydroxynonanoyl-CoA => H2O2 + (2E,8R)-8-hydroxynonenoyl-CoA
  66208, rxn56047; Rhea 66208, 66209, 66210, 66211
O2 + asc-omegaC5-CoA => H2O2 + asc-omegaDeltaC5-CoA
  66212, rxn56048; Rhea 66212, 66213, 66214, 66215
O2 + asc-C7-CoA => H2O2 + asc-DeltaC7-CoA
  66216, rxn56049; Rhea 66216, 66217, 66218, 66219
O2 + asc-omegaC7-CoA => H2O2 + asc-omegaDeltaC7-CoA
  66220, rxn56050; Rhea 66220, 66221, 66222, 66223
O2 + asc-C9-CoA => H2O2 + asc-DeltaC9-CoA
  66224, rxn56051; Rhea 66224, 66225, 66226, 66227
O2 + asc-C13-CoA => H2O2 + asc-DeltaC13-CoA
  66228, rxn56052; Rhea 66228, 66229, 66230, 66231
O2 + IC-asc-C7-CoA => H2O2 + IC-asc-DeltaC7-CoA
  66232, rxn56053; Rhea 66232, 66233, 66234, 66235
O2 + IC-asc-C9-CoA => H2O2 + IC-asc-DeltaC9-CoA
  66236, rxn56054; Rhea 66236, 66237, 66238, 66239
ATP + CoA + IC-asc-C9 <=> PPi + AMP + IC-asc-C9-CoA
  66240, rxn56055; dG'0 -3.2 +/- 1.6 kcal/mol (dGPredictor); Rhea 66240, 66241, 66242, 66243
ATP + H+ + IC-asc-C9 <=> PPi + IC-asc-C9-AMP
  66244, rxn56056; Rhea 66244, 66245, 66246, 66247
CoA + IC-asc-C9-AMP <=> AMP + H+ + IC-asc-C9-CoA
  66248, rxn56057; Rhea 66248, 66249, 66250, 66251
ATP + CoA + IC-asc-C7 <=> PPi + AMP + IC-asc-C7-CoA
  66252, rxn56058; dG'0 -3.2 +/- 1.6 kcal/mol (dGPredictor); Rhea 66252, 66253, 66254, 66255
ATP + H+ + IC-asc-C7 <=> PPi + IC-asc-C7-AMP
  66256, rxn56059; Rhea 66256, 66257, 66258, 66259
CoA + IC-asc-C7-AMP <=> AMP + H+ + IC-asc-C7-CoA
  66260, rxn56060; Rhea 66260, 66261, 66262, 66263
ATP + H+ + Nonanoate <=> PPi + nonanoyl-AMP
  66264, rxn56061; Rhea 66264, 66265, 66266, 66267
CoA + nonanoyl-AMP <=> AMP + H+ + Nonanoyl-CoA
  66268, rxn56062; Rhea 66268, 66269, 66270, 66271
UDP-glucose + Tigogenin <=> UDP + H+ + tigogenin 3-O-beta-D-glucopyranoside
  66276, rxn56064; dG'0 -1.4 +/- 0.6 kcal/mol (eQuilibrator); Rhea 66276, 66277, 66278, 66279
UDP-glucose + Tomatidine <=> UDP + H+ + tomatidine 3-O-beta-D-glucopyranoside
  66284, rxn56065; dG'0 -1.4 +/- 0.6 kcal/mol (eQuilibrator); Rhea 66284, 66285, 66286, 66287
H+ + L-1-phosphatidyl-inositols + an alpha-D-mannosylinositol-1-phospho-N-(2-hydroxyacyl)-4R-hydroxysphingoid base <=> an inositol-1-phospho-D-mannosyl-alpha-1->6-inositol-1-phospho-N-(2-hydroxyacyl)-4R-hydroxysphingoid base + a 1,2-diacyl-sn-glycerol
  66288, rxn56066; Rhea 66288, 66289, 66290, 66291
GDP-mannose + an inositol-1-phospho-N-(2-hydroxyacyl)-4R-hydroxysphingoid base <=> GDP + H+ + an alpha-D-mannosylinositol-1-phospho-N-(2-hydroxyacyl)-4R-hydroxysphingoid base
  66292, rxn56067; Rhea 66292, 66293, 66294, 66295
GDP-mannose + an inositol-1-phosphodihydroceramide <=> GDP + H+ + an alpha-D-mannosylinositol-1-phosphodihydroceramide
  66300, rxn56068; Rhea 66300, 66301, 66302, 66303
L-1-phosphatidyl-inositols + an alpha-mannosylinositol-1-phosphoceramide <=> an inositol-1-phospho-alpha-mannosylinositol-1-phosphoceramide + a 1,2-diacyl-sn-glycerol
  66304, rxn56069; Rhea 66304, 66305, 66306, 66307
GDP-mannose + an inositol-1-phosphoceramide <=> GDP + H+ + an alpha-mannosylinositol-1-phosphoceramide
  66308, rxn56070; Rhea 66308, 66309, 66310, 66311
H2O + an alpha-mannosylinositol-1-phosphoceramide <=> H+ + a D-mannosyl-alpha-1->6-inositol-1-phosphate + an N-acyl-sphingoid base
  66312, rxn56071; Rhea 66312, 66313, 66314, 66315
H2O + an inositol phosphomannosyl-alpha-1->6-inositol-1-phospho-N-acyl-4R-hydroxysphinganine <=> H+ + Ceramide II + alpha-D-mannosyl-di-(inositol-1-phosphate)
  66316, rxn56072; Rhea 66316, 66317, 66318, 66319
5-hydroxy-3-[(3aS,4S,5R,7aS)-7a-methyl-1,5-dioxo-octahydro-1H-inden-4-yl]propanoyl-CoA + Sulfur-Acceptors <=> 2 H+ + (2E)-3-[(3aS,4S,5R,7aS)-5-hydroxy-7a-methyl-1-oxo-octahydro-1H-inden-4-yl]prop-2-enoyl-CoA + Donor-H2
  66348, rxn56076; Rhea 66348, 66349, 66350, 66351; not balanced as written (CI:2)
H2O + D-Erythrose4-phosphate => Phosphate + D-Erythrose
  66376, rxn56077; dG'0 -3.5 +/- 1.5 kcal/mol (dGPredictor); MetaCyc RXN-23190; Rhea 66376, 66377, 66378, 66379
O2 + 2 H+ + 1-ACYL-2-OLEOYL-SN-GLYCERO-3-PHOSPHOCHOL + 2 Fe(II)-[cytochrome b5] <=> 2 H2O + 1-Acyl-2-linoleoyl-sn-glycero-3-phosphocholine + 2 Fe(III)-[cytochrome b5]
  66456, rxn56090; Rhea 66456, 66457, 66458, 66459; not balanced as written (CPDFORMERROR)
H2O + all-E-geranylfarnesol => (17E)-cheilanthenediol
  66468, rxn56091; Rhea 66468, 66469, 66470, 66471
UDP-glucose + gypsogenate <=> UDP + gypsogenate 28-beta-D-glucoside
  66476, rxn56092; dG'0 3.1 +/- 0.7 kcal/mol (eQuilibrator); Rhea 66476, 66477, 66478, 66479
UDP-glucose + Gypsogenin <=> UDP + gypsogenin 28-beta-D-glucoside
  66480, rxn56093; dG'0 2.7 +/- 0.7 kcal/mol (eQuilibrator); Rhea 66480, 66481, 66482, 66483
UDP-glucose + 16alpha-hydroxygypsogenate <=> UDP + 16alpha-hydroxygypsogenate 28-beta-D-glucoside
  66484, rxn56094; dG'0 3.1 +/- 0.7 kcal/mol (eQuilibrator); Rhea 66484, 66485, 66486, 66487
UDP-glucose + Quillaic acid <=> UDP + quillaic acid 28-beta-D-glucoside
  66488, rxn56095; dG'0 2.7 +/- 0.7 kcal/mol (eQuilibrator); Rhea 66488, 66489, 66490, 66491
GDP-mannose + N-Acetyl-alpha-D-galactosaminyl-diphospho-ditrans,octacis-undecaprenol <=> GDP + H+ + alpha-D-mannosyl-(1->3)-N-acetyl-alpha-D-galctosaminyl-1-diphospho-di-trans,octa-cis-undecaprenol
  66492, rxn56096; MetaCyc RXN-22166; Rhea 66492, 66493, 66494, 66495
GDP-D-rhamnose + N-Acetyl-alpha-D-galactosaminyl-diphospho-ditrans,octacis-undecaprenol <=> GDP + H+ + alpha-D-rhamnosyl-(1->3)-N-acetyl-alpha-D-galactosaminyl-1-diphospho-di-trans,octa-cis-undecaprenol
  66496, rxn56097; dG'0 -2.1 +/- 0.6 kcal/mol (eQuilibrator); Rhea 66496, 66497, 66498, 66499
Undecaprenyl diphospho N-acetyl-glucosamine + GDP-D-rhamnose <=> GDP + H+ + alpha-D-rhamnosyl-(1->3)-N-acetyl-alpha-D-glucosaminyl-1-diphospho-di-trans,octa-cis-undecaprenol
  66500, rxn56098; dG'0 -2.1 +/- 0.6 kcal/mol (eQuilibrator); Rhea 66500, 66501, 66502, 66503
O2 + 2 H+ + 1-Acyl-2-linoleoyl-sn-glycero-3-phosphocholine + 2 Fe(II)-[cytochrome b5] <=> 2 H2O + 1-acyl-2-(9Z,12Z,15Z-octadecatrienoyl)-sn-glycero-3-phosphocholine + 2 Fe(III)-[cytochrome b5]
  66504, rxn56099; Rhea 66504, 66505, 66506, 66507; not balanced as written (CPDFORMERROR)
O2 + 2 H+ + 1-(9Z,12Z-octadecadienoyl)-2-acyl-sn-glycero-3-phosphocholine + 2 Fe(II)-[cytochrome b5] <=> 2 H2O + 1-(9Z,12Z,15Z-octadecatrienoyl)-2-acyl-sn-glycero-3-phosphocholine + 2 Fe(III)-[cytochrome b5]
  66508, rxn56100; Rhea 66508, 66509, 66510, 66511; not balanced as written (CPDFORMERROR)
O2 + 2 H+ + 1-acyl-2-(9Z,12Z-octadecadienoyl)-3-[alpha-D-galactosyl-(1->6)-beta-D-galactosyl]-sn-glycerol + 2 reduced [2Fe-2S]-[ferredoxin] <=> 2 H2O + 1-acyl-2-(9Z,12Z,15Z-octadecatrienoyl)-3-[alpha-D-galactosyl-(1->6)-beta-D-galactosyl]-sn-glycerol + 2 oxidized [2Fe-2S]-[ferredoxin]
  66512, rxn56101; Rhea 66512, 66513, 66514, 66515; not balanced as written (CPDFORMERROR)
O2 + 2 H+ + 1-(9Z,12Z-octadecadienoyl)-2-acyl-3-[alpha-D-galactosyl-(1->6)-beta-D-galactosyl]-sn-glycerol + 2 reduced [2Fe-2S]-[ferredoxin] <=> 2 H2O + 1-(9Z,12Z,15Z-octadecatrienoyl)-2-acyl-3-[alpha-D-galactosyl-(1->6)-beta-D-galactosyl]-sn-glycerol + 2 oxidized [2Fe-2S]-[ferredoxin]
  66516, rxn56102; Rhea 66516, 66517, 66518, 66519; not balanced as written (CPDFORMERROR)
O2 + 2 H+ + 1-(9Z,12Z-octadecadienoyl)-2-acyl-3-[beta-D-galactosyl]-sn-glycerol + 2 reduced [2Fe-2S]-[ferredoxin] <=> 2 H2O + 1-(9Z,12Z,15Z-octadecatrienoyl)-2-acyl-3-[beta-D-galactosyl]-sn-glycerol + 2 oxidized [2Fe-2S]-[ferredoxin]
  66520, rxn56103; Rhea 66520, 66521, 66522, 66523; not balanced as written (CPDFORMERROR)
ATP + O-(5'-adenylyl)-L-tyrosyl-[protein] <=> PPi + O-[5'-(adenylyl-(5'->3')-adenylyl)]-L-tyrosyl-[protein]
  66528, rxn56105; Rhea 66528, 66529, 66530, 66531; not balanced as written (CPDFORMERROR)
ATP + O-[5'-(adenylyl-(5'->3')-adenylyl)]-L-tyrosyl-[protein] <=> PPi + O-[5'-(adenylyl-(5'->3')-adenylyl-(5'->3')-adenylyl)]-L-tyrosyl-[protein]
  66532, rxn56106; Rhea 66532, 66533, 66534, 66535; not balanced as written (CPDFORMERROR)
H2O + Sulfur-Acceptors + cholest-4,6-dien-3-one <=> 2 H+ + Donor-H2 + 25-hydroxycholest-4,6-dien-3-one
  66536, rxn56107; Rhea 66536, 66537, 66538, 66539; not balanced as written (CI:2)
H2O + Provitamin D3 + Sulfur-Acceptors <=> 2 H+ + Donor-H2 + cholesta-5,7-dien-3beta,25-diol
  66540, rxn56108; Rhea 66540, 66541, 66542, 66543; not balanced as written (CI:2)
S-Adenosyl-L-methionine + L-cysteinyl-[protein] <=> S-Adenosyl-homocysteine + H+ + S-methyl-L-cysteinyl-[protein]
  66544, rxn56109; Rhea 66544, 66545, 66546, 66547; not balanced as written (CPDFORMERROR)
3-phosphoadenylylsulfate + PNP <=> Adenosine 3-5-bisphosphate + H+ + p-nitrophenyl sulfate
  66548, rxn56110; Rhea 66548, 66549, 66550, 66551
Serotonin + L-glutaminyl-[protein] <=> NH3 + 5-serotonyl-L-glutamyl-[protein]
  66552, rxn56111; Rhea 66552, 66553, 66554, 66555; not balanced as written (CPDFORMERROR)
Dopamine + L-glutaminyl-[protein] <=> NH3 + 5-dopaminyl-L-glutamyl-[protein]
  66556, rxn56112; Rhea 66556, 66557, 66558, 66559; not balanced as written (CPDFORMERROR)
Arterenol + L-glutaminyl-[protein] <=> NH3 + 5-(R)-noradrenalinyl-L-glutamyl-[protein]
  66560, rxn56113; Rhea 66560, 66561, 66562, 66563; not balanced as written (CPDFORMERROR)
Histamine + L-glutaminyl-[protein] <=> NH3 + 5-histaminyl-L-glutamyl-[protein]
  66564, rxn56114; Rhea 66564, 66565, 66566, 66567; not balanced as written (CPDFORMERROR)
3-phosphoadenylylsulfate + 2-Naphthol <=> Adenosine 3-5-bisphosphate + H+ + 2-naphthyl sulfate
  66572, rxn56115; Rhea 66572, 66573, 66574, 66575
3-phosphoadenylylsulfate + 4-isopropylphenol <=> Adenosine 3-5-bisphosphate + H+ + 4-isopropylphenyl sulfate
  66576, rxn56116; Rhea 66576, 66577, 66578, 66579
Adenosine 3-5-bisphosphate + H+ + bisphenyl A sulfate => 3-phosphoadenylylsulfate + Bisphenol A
  66580, rxn56117; Rhea 66580, 66581, 66582, 66583
H2O + Sulfur-Acceptors + 3-oxocholestane <=> 2 H+ + Donor-H2 + 25-hydroxy 3-oxocholestane
  66584, rxn56118; Rhea 66584, 66585, 66586, 66587; not balanced as written (CI:2)
S-Adenosyl-L-methionine + a cytidine in 26S rRNA <=> S-Adenosyl-homocysteine + H+ + a 5-methylcytidine in 26S rRNA
  66588, rxn56119; Rhea 66588, 66589, 66590, 66591; not balanced as written (CPDFORMERROR)
2'-deoxyribonucleotide-(2'-deoxyribose 5'-phosphate)-2'-deoxyribonucleotide-DNA <=> H+ + a 5'-end 5'-monophospho-2'-deoxyribonucleoside-DNA + a 3'-end 2'-deoxyribonucleotide-(2,3-dehydro-2,3-deoxyribose 5'-phosphate)-DNA
  66592, rxn56120; Rhea 66592, 66593, 66594, 66595; not balanced as written (CPDFORMERROR)
O2 + 2 Tyramine => 2 Dopamine
  66596, rxn56121; Rhea 66596, 66597, 66598, 66599
H2O + H+ + a 2'-deoxycytidine in double-stranded DNA <=> NH3 + a 2'-deoxyuridine in double-stranded DNA
  66604, rxn56122; Rhea 66604, 66605, 66606, 66607; not balanced as written (CPDFORMERROR)
H2O + (tRNA)-3'-end (ribonucleoside 5'-phosphate)-(guanosyl 5'-phosphate)-(cytosyl 5'-phosphate)-(cytosyl 5'-phosphate)-(adenosine 5'-phosphate) <=> H+ + GpCpCpA + tRNA 3'-end (ribonucleotide 3'-phosphate)
  66608, rxn56123; Rhea 66608, 66609, 66610, 66611; not balanced as written (CPDFORMERROR)
Propionyl-CoA + N(6)-carboxybiotinyl-L-lysyl-[protein] <=> Methylmalonyl-CoA + N(6)-biotinyl-L-lysyl-[protein]
  66612, rxn56124; Rhea 66612, 66613, 66614, 66615; not balanced as written (CPDFORMERROR)
3 O2 + 5alpha-cholest-7-en-3-one + 3 reduced [NADPH--hemoprotein reductase] <=> 4 H2O + 4 H+ + (25S)-Delta7-dafachronate + 3 oxidized [NADPH--hemoprotein reductase]
  66620, rxn56126; Rhea 66620, 66621, 66622, 66623; not balanced as written (CPDFORMERROR)
3 O2 + Cholestenone + 3 reduced [NADPH--hemoprotein reductase] <=> 4 H2O + 4 H+ + 3-oxocholest-4-en-26-oate + 3 oxidized [NADPH--hemoprotein reductase]
  66624, rxn56127; Rhea 66624, 66625, 66626, 66627; not balanced as written (CPDFORMERROR)
O2 + (2S,4S,5S)-2-amino-6-(3,4-dihydroxyphenyl)-4-hydroxy-5-(methylamino)hexanoyl-[peptidyl-carrier protein] <=> H2O2 + (2S,4S)-2-amino-4-[(3S)-7,8-dihydroxy-1,2,3,4-tetrahydroisoquinolin-3-yl]-4-hydroxybutanoyl-[peptidyl-carrier protein]
  66628, rxn56128; Rhea 66628, 66629, 66630, 66631; not balanced as written (CPDFORMERROR)
UDP-N-acetylglucosamine + L-Arginyl-protein <=> UDP + H+ + N(omega)-(N-acetyl-beta-D-glucosaminyl)-L-arginyl-[protein]
  66632, rxn56129; Rhea 66632, 66633, 66634, 66635; not balanced as written (CPDFORMERROR)
H2O + Farnesyldiphosphate => PPi + (-)-alpha-acorenol
  66636, rxn56130; Rhea 66636, 66637, 66638, 66639
H2O + Farnesyldiphosphate => PPi + koraiol
  66640, rxn56131; Rhea 66640, 66641, 66642, 66643
H2O + Farnesyldiphosphate => PPi + trichobrasilenol
  66644, rxn56132; Rhea 66644, 66645, 66646, 66647
Farnesyldiphosphate => PPi + african-3-ene
  66648, rxn56133; Rhea 66648, 66649, 66650, 66651
Farnesyldiphosphate => PPi + african-1-ene
  66652, rxn56134; Rhea 66652, 66653, 66654, 66655
O2 + 5-methylorsellinate + reduced [NADPH--hemoprotein reductase] <=> H2O + H+ + 4,6-dihydroxy-2-(hydroxymethyl)-3-methylbenzoate + oxidized [NADPH--hemoprotein reductase]
  66668, rxn56138; Rhea 66668, 66669, 66670, 66671; not balanced as written (CPDFORMERROR)
H+ + 4,6-dihydroxy-2-(hydroxymethyl)-3-methylbenzoate <=> H2O + 5,7-dihydroxy-4-methylphthalide
  66672, rxn56139; Rhea 66672, 66673, 66674, 66675
Farnesyldiphosphate + 5,7-dihydroxy-4-methylphthalide => PPi + 4-farnesyl-3,5-dihydroxy-6-methylphthalide
  66676, rxn56140; Rhea 66676, 66677, 66678, 66679
L-cysteinyl-[protein] + S-nitroso-L-cysteinyl-[GAPDH] <=> L-cysteinyl-[GAPDH] + S-nitroso-L-cysteinyl-[protein]
  66684, rxn56142; Rhea 66684, 66685, 66686, 66687; not balanced as written (CPDFORMERROR)
2 O2 + H+ + Donor-H2 + 4-farnesyl-3,5-dihydroxy-6-methylphthalide <=> H2O + Acetone + Sulfur-Acceptors + (4E,8E)-10-(4,6-dihydroxy-7-methyl-3-oxo-1,3-dihydro-2-benzofuran-5-yl)-4,8-dimethyldeca-4,8-dienoate
  66688, rxn56143; Rhea 66688, 66689, 66690, 66691; not balanced as written (CI:-2)
dTDP-rhamnose + L-Arginyl-protein <=> H+ + dTDP + N(omega)-(alpha-L-rhamnosyl)-L-arginyl-[protein]
  66692, rxn56144; Rhea 66692, 66693, 66694, 66695; not balanced as written (CPDFORMERROR)
S-Adenosyl-L-methionine + (4E,8E)-10-(4,6-dihydroxy-7-methyl-3-oxo-1,3-dihydro-2-benzofuran-5-yl)-4,8-dimethyldeca-4,8-dienoate <=> S-Adenosyl-homocysteine + H+ + (4E,8E)-10-(4-hydroxy-6-methoxy-7-methyl-3-oxo-1,3-dihydro-2-benzofuran-5-yl)-4,8-dimethyldeca-4,8-dienoate
  66696, rxn56145; Rhea 66696, 66697, 66698, 66699
ATP + CoA + (4E,8E)-10-(4-hydroxy-6-methoxy-7-methyl-3-oxo-1,3-dihydro-2-benzofuran-5-yl)-4,8-dimethyldeca-4,8-dienoate <=> PPi + AMP + (4E,8E)-10-(4-hydroxy-6-methoxy-7-methyl-3-oxo-1,3-dihydro-2-benzofuran-5-yl)-4,8-dimethyldeca-4,8-dienoyl-CoA
  66700, rxn56146; dG'0 -1.5 +/- 0.4 kcal/mol (eQuilibrator); Rhea 66700, 66701, 66702, 66703
H2O + mycophenolyl-CoA => CoA + H+ + Mycophenolate
  66704, rxn56147; dG'0 -8.3 +/- 0.4 kcal/mol (eQuilibrator); Rhea 66704, 66705, 66706, 66707
H2O + 1,2-dihexadecanoyl-sn-glycero-3-phospho-(1D-myo-inositol) => H+ + Palmitate + 2-hexadecanoyl-sn-glycero-3-phospho-(1D-myo-inositol)
  66708, rxn56148; Rhea 66708, 66709, 66710, 66711
3 O2 + stellata-2,6,19-triene + 3 reduced [NADPH--hemoprotein reductase] <=> 4 H2O + 4 H+ + stellatate + 3 oxidized [NADPH--hemoprotein reductase]
  66712, rxn56149; Rhea 66712, 66713, 66714, 66715; not balanced as written (CPDFORMERROR)
Glyceraldehyde3-phosphate + 6-deoxy-6-sulfo-D-fructose <=> D-fructose-6-phosphate + (2S)-2-hydroxy-3-oxopropane 1-sulfonate
  66716, rxn56150; dG'0 -1.7 +/- 0.3 kcal/mol (eQuilibrator); Rhea 66716, 66717, 66718, 66719
L-Phenylalanine + L-Lactate <=> H2O + N-[(S)-lactoyl]-L-phenylalanine
  66724, rxn56152; Rhea 66724, 66725, 66726, 66727
H2O + 6-phospho-N-acetyl-beta-D-muramate-(1->4)-N-acetyl-D-glucosamine => N-Acetyl-D-glucosamine + MurNAc 6-phosphate
  66780, rxn56165; dG'0 -3.7 +/- 0.6 kcal/mol (eQuilibrator); Rhea 66780, 66781, 66782, 66783
O2 + N-methyl-L-dopa => H2O2 + H+ + (3S)-7,8-dihydroxy-1,2,3,4-tetrahydroisoquinoline-3-carboxylate
  66788, rxn56167; Rhea 66788, 66789, 66790, 66791
O2 + N-methyl-D-dopa => H2O2 + H+ + (3R)-7,8-dihydroxy-1,2,3,4-tetrahydroisoquinoline-3-carboxylate
  66792, rxn56168; Rhea 66792, 66793, 66794, 66795
2 O2 + miltiradiene + 2 reduced [NADPH--hemoprotein reductase] <=> 3 H2O + 2 H+ + 11-oxomiltiradiene + 2 oxidized [NADPH--hemoprotein reductase]
  66796, rxn56169; Rhea 66796, 66797, 66798, 66799; not balanced as written (CPDFORMERROR)
2 O2 + miltiradiene + 2 reduced [NADPH--hemoprotein reductase] <=> 3 H2O + 2 H+ + miltiradien-20-al + 2 oxidized [NADPH--hemoprotein reductase]
  66800, rxn56170; Rhea 66800, 66801, 66802, 66803; not balanced as written (CPDFORMERROR)
3 O2 + Ferruginol + 3 reduced [NADPH--hemoprotein reductase] <=> 4 H2O + 4 H+ + Pisiferic acid + 3 oxidized [NADPH--hemoprotein reductase]
  66804, rxn56171; Rhea 66804, 66805, 66806, 66807; not balanced as written (CPDFORMERROR)
11 NADPH + Acetyl-CoA + 17 H+ + 7 Malonyl-CoA + 5-Aminopentanoate => 6 H2O + 11 NADP + 8 CoA + 7 CO2 + wortmanamide A
  66808, rxn56172; Rhea 66808, 66809, 66810, 66811
13 NADPH + Acetyl-CoA + 20 H+ + 8 Malonyl-CoA + 5-Aminopentanoate => 7 H2O + 13 NADP + 9 CoA + 8 CO2 + wortmanamide B
  66812, rxn56173; Rhea 66812, 66813, 66814, 66815
2 H2O + 2 ATP + Reduced electron-transferring flavoprotein + 2 Cbi(II) <=> 2 Phosphate + 2 PPi + 3 H+ + 2 Adenosyl cobinamide + oxidized [electron-transfer flavoprotein]
  66824, rxn56176; Rhea 66824, 66825, 66826, 66827; not balanced as written (CPDFORMERROR)
2 H2O + 2 ATP + 2 Vitamin B12r + Reduced electron-transferring flavoprotein <=> 2 Phosphate + 2 PPi + 3 H+ + 2 adenosylcob(III)alamin + oxidized [electron-transfer flavoprotein]
  66828, rxn56177; Rhea 66828, 66829, 66830, 66831; not balanced as written (CPDFORMERROR)
pendp => PPi + preasperterpenoid A
  66832, rxn56178; Rhea 66832, 66833, 66834, 66835
4 O2 + preasperterpenoid A + 4 reduced [NADPH--hemoprotein reductase] <=> 5 H2O + 5 H+ + asperterpenoid A + 4 oxidized [NADPH--hemoprotein reductase]
  66836, rxn56179; Rhea 66836, 66837, 66838, 66839; not balanced as written (CPDFORMERROR)
2 O2 + asperterpenoid A + 2 reduced [NADPH--hemoprotein reductase] <=> 3 H2O + 3 H+ + asperterpenoid B + 2 oxidized [NADPH--hemoprotein reductase]
  66840, rxn56180; Rhea 66840, 66841, 66842, 66843; not balanced as written (CPDFORMERROR)
O2 + asperterpenoid A + reduced [NADPH--hemoprotein reductase] <=> H2O + H+ + asperterpenoid C + oxidized [NADPH--hemoprotein reductase]
  66844, rxn56181; Rhea 66844, 66845, 66846, 66847; not balanced as written (CPDFORMERROR)
2 Isopentenyldiphosphate + Farnesyldiphosphate => 2 PPi + pendp
  66852, rxn56182; Rhea 66852, 66853, 66854, 66855
3 Isopentenyldiphosphate + Geranyldiphosphate => 3 PPi + pendp
  66856, rxn56183; Rhea 66856, 66857, 66858, 66859
4 Isopentenyldiphosphate + DMAPP => 4 PPi + pendp
  66860, rxn56184; Rhea 66860, 66861, 66862, 66863
pendp <=> PPi + quiannulatene
  66864, rxn56185; Rhea 66864, 66865, 66866, 66867
3 O2 + quiannulatene + 3 reduced [NADPH--hemoprotein reductase] <=> 4 H2O + 4 H+ + quiannulatate + 3 oxidized [NADPH--hemoprotein reductase]
  66868, rxn56186; Rhea 66868, 66869, 66870, 66871; not balanced as written (CPDFORMERROR)
O2 + ddca + reduced [NADPH--hemoprotein reductase] <=> H2O + H+ + 9-hydroxydodecanoate + oxidized [NADPH--hemoprotein reductase]
  66872, rxn56187; Rhea 66872, 66873, 66874, 66875; not balanced as written (CPDFORMERROR)
O2 + Myristic acid + reduced [NADPH--hemoprotein reductase] <=> H2O + H+ + 12-hydroxytetradecanoate + oxidized [NADPH--hemoprotein reductase]
  66876, rxn56188; Rhea 66876, 66877, 66878, 66879; not balanced as written (CPDFORMERROR)
O2 + Myristic acid + reduced [NADPH--hemoprotein reductase] <=> H2O + H+ + 10-hydroxytetradecanoate + oxidized [NADPH--hemoprotein reductase]
  66880, rxn56189; Rhea 66880, 66881, 66882, 66883; not balanced as written (CPDFORMERROR)
O2 + Myristic acid + reduced [NADPH--hemoprotein reductase] <=> H2O + H+ + 11-hydroxytetradecanoate + oxidized [NADPH--hemoprotein reductase]
  66884, rxn56190; Rhea 66884, 66885, 66886, 66887; not balanced as written (CPDFORMERROR)
O2 + ddca + reduced [NADPH--hemoprotein reductase] <=> H2O + H+ + 8-hydroxydodecanoate + oxidized [NADPH--hemoprotein reductase]
  66888, rxn56191; Rhea 66888, 66889, 66890, 66891; not balanced as written (CPDFORMERROR)
O2 + ddca + reduced [NADPH--hemoprotein reductase] <=> H2O + H+ + 10-hydroxydodecanoate + oxidized [NADPH--hemoprotein reductase]
  66892, rxn56192; Rhea 66892, 66893, 66894, 66895; not balanced as written (CPDFORMERROR)
4 O2 + Ophiobolene + 4 reduced [NADPH--hemoprotein reductase] <=> 6 H2O + 4 H+ + ophiobolin C + 4 oxidized [NADPH--hemoprotein reductase]
  66896, rxn56193; Rhea 66896, 66897, 66898, 66899; not balanced as written (CPDFORMERROR)
Acetyl-CoA + L-Tryptophan + Malonyl-CoA <=> H2O + 2 CoA + CO2 + alpha-acetyl-gamma-(beta-indolyl)methyltetramate
  66900, rxn56194; Rhea 66900, 66901, 66902, 66903
CBNRA + Sulfur-Acceptors <=> 2 H+ + 5-hydroxy-2-methyl-2-(4-methylpent-3-enyl)-7-pentyl-chromene-6-carboxylic acid + Donor-H2
  66904, rxn56195; Rhea 66904, 66905, 66906, 66907; not balanced as written (CI:2)
13 NADPH + S-Adenosyl-L-methionine + Acetyl-CoA + 20 H+ + 9 Malonyl-CoA => 7 H2O + 13 NADP + 10 CoA + 9 CO2 + S-Adenosyl-homocysteine + soppiline A
  66908, rxn56196; Rhea 66908, 66909, 66910, 66911
S-Adenosyl-L-methionine + avenanthramide C <=> S-Adenosyl-homocysteine + H+ + avenanthramide B
  66912, rxn56197; Rhea 66912, 66913, 66914, 66915
O2 + Myristic acid + reduced [NADPH--hemoprotein reductase] <=> H2O + H+ + 9-hydroxytetradecanoate + oxidized [NADPH--hemoprotein reductase]
  66916, rxn56198; Rhea 66916, 66917, 66918, 66919; not balanced as written (CPDFORMERROR)
D-Erythrose4-phosphate + 6-deoxy-6-sulfo-D-fructose <=> Sedoheptulose7-phosphate + (2S)-2-hydroxy-3-oxopropane 1-sulfonate
  66920, rxn56199; dG'0 -1.6 +/- 0.5 kcal/mol (eQuilibrator); MetaCyc RXN-22107; Rhea 66920, 66921, 66922, 66923
a (3R)-3-hydroxyacyl-CoA + [(R)-3-hydroxyalkanoate](n) <=> CoA + [(R)-3-hydroxyalkanoate](n+1)
  66924, rxn56200; Rhea 66924, 66925, 66926, 66927; not balanced as written (CPDFORMERROR)
H2O + a 5'-end (N(7)-methyl 5'-triphosphoguanosine)-ribonucleoside-ribonucleotide in mRNA <=> H+ + a (N(7)-methyl 5'-triphospho-guanosine)-nucleoside + a 5'-end phospho-ribonucleoside in mRNA
  66928, rxn56201; Rhea 66928, 66929, 66930, 66931; not balanced as written (CPDFORMERROR)
4-Coumaroyl-CoA + 5-hydroxyanthranilate <=> CoA + Avenanthramide A
  66932, rxn56202; MetaCyc RXN-21512; Rhea 66932, 66933, 66934, 66935
Caffeoyl-CoA + 5-hydroxyanthranilate <=> CoA + avenanthramide C
  66936, rxn56203; MetaCyc RXN-21513; Rhea 66936, 66937, 66938, 66939
12 NADPH + S-Adenosyl-L-methionine + Acetyl-CoA + 22 H+ + 11 Malonyl-CoA => 8 H2O + 12 NADP + 12 CoA + 12 CO2 + S-Adenosyl-homocysteine + soppiline B
  66940, rxn56204; Rhea 66940, 66941, 66942, 66943
3 O2 + soppiline B + 3 reduced [NADPH--hemoprotein reductase] <=> 4 H2O + 4 H+ + soppiline C + 3 oxidized [NADPH--hemoprotein reductase]
  66944, rxn56205; Rhea 66944, 66945, 66946, 66947; not balanced as written (CPDFORMERROR)
Acetyl-CoA + alpha-L-Rha-(1->2)-alpha-D-Man-(1->2)-alpha-D-Man-(1->3)-alpha-D-Gal-di-trans,octa-cis-undecaprenyl diphosphate <=> CoA + alpha-L-2OAcRha-(1->2)-alpha-D-Man-(1->2)-alpha-D-Man-(1->3)-alpha-D-Gal-di-trans,octa-cis-undecaprenyl diphosphate
  66948, rxn56206; dG'0 1.7 +/- 0.6 kcal/mol (eQuilibrator); MetaCyc RXN-21864; Rhea 66948, 66949, 66950, 66951
GDP-mannose + alpha-L-Rhamnosyl-(1->3)-alpha-D-galactosyl-diphosphoundecaprenol <=> GDP + H+ + beta-D-Man-(1->4)-alpha-L-Rha-(1->3)-alpha-D-Gal-diphospho-di-trans,octa-cis-undecaprenol
  66960, rxn56207; MetaCyc RXN-21852; Rhea 66960, 66961, 66962, 66963
GDP-mannose + alpha-D-Galactosyl-diphosphoundecaprenol <=> GDP + H+ + alpha-D-mannosyl-(1->3)-alpha-D-galactosyl-diphospho-di-trans,octa-cis-undecaprenol
  66964, rxn56208; MetaCyc RXN-21846; Rhea 66964, 66965, 66966, 66967
GDP-mannose + alpha-D-mannosyl-(1->3)-alpha-D-galactosyl-diphospho-di-trans,octa-cis-undecaprenol <=> GDP + H+ + alpha-D-Man-(1->2)-alpha-D-Man-(1->3)-alpha-D-Gal-di-trans,octa-cis-undecaprenyl diphosphate
  66968, rxn56209; MetaCyc RXN-21847; Rhea 66968, 66969, 66970, 66971
dTDP-rhamnose + alpha-D-Man-(1->2)-alpha-D-Man-(1->3)-alpha-D-Gal-di-trans,octa-cis-undecaprenyl diphosphate <=> H+ + dTDP + alpha-L-Rha-(1->2)-alpha-D-Man-(1->2)-alpha-D-Man-(1->3)-alpha-D-Gal-di-trans,octa-cis-undecaprenyl diphosphate
  66972, rxn56210; dG'0 -4.0 +/- 0.7 kcal/mol (eQuilibrator); MetaCyc RXN-21848; Rhea 66972, 66973, 66974, 66975
CDP-abequose + alpha-L-2OAcRha-(1->2)-alpha-D-Man-(1->2)-alpha-D-Man-(1->3)-alpha-D-Gal-di-trans,octa-cis-undecaprenyl diphosphate <=> H+ + CDP + alpha-D-Abe-(1->3)-alpha-L-Rha2OAc-(1->2)-alpha-D-Man-(1->2)-alpha-D-Man-(1->3)-alpha-D-Gal-di-trans,octa-cis-undecaprenyl diphosphate
  66976, rxn56211; dG'0 -2.7 +/- 0.7 kcal/mol (eQuilibrator); MetaCyc RXN-21849; Rhea 66976, 66977, 66978, 66979
H2O + Isovaleryl-CoA => CoA + H+ + Isovaleric acid
  66984, rxn56212; dG'0 -7.0 +/- 0.4 kcal/mol (eQuilibrator); MetaCyc RXN-21794; Rhea 66984, 66985, 66986, 66987
ATP + CoA + 4-methylpentanoate <=> PPi + AMP + 4-methylpentanoyl-CoA
  66988, rxn56213; dG'0 -3.2 +/- 1.6 kcal/mol (dGPredictor); Rhea 66988, 66989, 66990, 66991
ATP + CoA + 3-methylpentanoate <=> PPi + AMP + 3-methylpentanoyl-CoA
  66992, rxn56214; dG'0 -2.8 +/- 0.4 kcal/mol (eQuilibrator); Rhea 66992, 66993, 66994, 66995
ATP + CoA + 2-methylpentanoate <=> PPi + AMP + 2-methylvaleryl-CoA
  66996, rxn56215; dG'0 -2.8 +/- 0.4 kcal/mol (eQuilibrator); Rhea 66996, 66997, 66998, 66999
H2O + a 5'-end triphospho-ribonucleoside in mRNA <=> Phosphate + H+ + a 5'-end diphospho-ribonucleoside in mRNA
  67004, rxn56216; Rhea 67004, 67005, 67006, 67007; not balanced as written (CPDFORMERROR)
S-Adenosyl-L-methionine + a 5'-end (5'-triphosphoguanosine)-(ribonucleoside) in mRNA <=> S-Adenosyl-homocysteine + a 5'-end (N(7)-methyl 5'-triphosphoguanosine)-ribonucleoside in mRNA
  67008, rxn56217; Rhea 67008, 67009, 67010, 67011; not balanced as written (CPDFORMERROR)
GTP + H+ + a 5'-end diphospho-ribonucleoside in mRNA <=> PPi + a 5'-end (5'-triphosphoguanosine)-(ribonucleoside) in mRNA
  67012, rxn56218; Rhea 67012, 67013, 67014, 67015; not balanced as written (CPDFORMERROR)
2 H+ + N(epsilon)-GMP-L-lysyl-[protein] + a 5'-end diphospho-ribonucleoside in mRNA <=> a 5'-end (5'-triphosphoguanosine)-(ribonucleoside) in mRNA + L-lysyl-[protein]
  67016, rxn56219; Rhea 67016, 67017, 67018, 67019; not balanced as written (CPDFORMERROR)
S-Adenosyl-L-methionine + a 5'-end (N(7)-methyl 5'-triphosphoguanosine)-ribonucleoside in mRNA <=> S-Adenosyl-homocysteine + H+ + a 5'-end (N(7)-methyl 5'-triphosphoguanosine)-(2'-O-methyl-ribonucleoside) in mRNA
  67020, rxn56220; Rhea 67020, 67021, 67022, 67023; not balanced as written (CPDFORMERROR)
S-Adenosyl-L-methionine + a 5'-end (N(7)-methyl 5'-triphosphoguanosine)-(2'-O-methyl-ribonucleoside)-(ribonucleotide) in mRNA <=> S-Adenosyl-homocysteine + H+ + a 5'-end (N(7)-methyl 5'-triphosphoguanosine)-(2'-O-methyl-ribonucleoside)-(2'-O-methyl-ribonucleotide) in mRNA
  67024, rxn56221; Rhea 67024, 67025, 67026, 67027; not balanced as written (CPDFORMERROR)
O2 + 4,8-dihydroxycasbene + reduced [NADPH--hemoprotein reductase] <=> H2O + H+ + 4,5,8-trihydroxycasbene + oxidized [NADPH--hemoprotein reductase]
  67032, rxn56223; Rhea 67032, 67033, 67034, 67035; not balanced as written (CPDFORMERROR)
O2 + 2-Oxoglutarate + (3R)-3-farnesyl-6-hydroxy-2,3,5-trimethyl-4-oxocyclohexa-1,5-diene-1-carboxylate => CO2 + Succinate + (3R)-[(10S)-11-epoxyfarnesyl]-2,3,5-trimethyl-6-oxido-4-oxocyclohexa-1,5-diene-1-carboxylate
  67036, rxn56224; Rhea 67036, 67037, 67038, 67039
H+ + (3R)-[(10S)-11-epoxyfarnesyl]-2,3,5-trimethyl-6-oxido-4-oxocyclohexa-1,5-diene-1-carboxylate => asnovolin H
  67040, rxn56225; Rhea 67040, 67041, 67042, 67043
Sulfur-Acceptors + asnovolin H <=> 2 H+ + Donor-H2 + chermesin D
  67044, rxn56226; Rhea 67044, 67045, 67046, 67047; not balanced as written (CI:2)